A KEGG ortholog group

## Reactions catalysed
* Cyclohexanone + NADH + H+ <=> Cyclohexanol + NAD+ (R02229)

## Pathways
* Caprolactam degradation (map00930)
* Degradation of aromatic compounds (map01220)

## Functional classification
* Enzymes > 1. Oxidoreductases > 1.1  Acting on the CH-OH group of donors > 1.1.1  With NAD+ or NADP+ as acceptor > 1.1.1.163  this ortholog

This ortholog is cyclopentanol dehydrogenase.
KEGG ortholog K17754
Symbol: cpnA
EC: 1.1.1.163

## Cross-references
* GO: 0055041

## References
* Iwaki H et al. Cloning and characterization of a gene cluster involved in cyclopentanol metabolism in Comamonas sp. strain NCIMB 9872 and biotransformations effected by Escherichia coli-expressed cyclopentanone 1,2-monooxygenase. Appl Environ Microbiol 68:5671-84 (2002) doi:10.1128/AEM.68.11.5671-5684.2002
